Organism: Escherichia coli K-12 MG1655
Source: RegulonDB 14.5
Location: 1634310-1636367, reverse strand
Promoter sequences: the transcription start is the capital letter

Genes in order:
1. nohA (b1548): Qin prophage; putative prophage DNA-packaging protein NohA
2. stfQ (b1547): Qin prophage; putative prophage side tail fiber protein StfQ
3. tfaQ (b1546): Qin prophage; putative tail fiber assembly protein TfaQ

Transcription units:
- nohA, stfQ, tfaQ, from promoter nohAp (sigma70), start -236 from nohA, sequence cataattgattatttgacgtggtttgatggcctccacgcacgttgtgatatgtagatgatAatcattatcactttacgggt; repressed by [2Fe-2S] cluster. Weak evidence.

Operon: nohA-stfQ-tfaQ
